Pathway figure: Type I Interferon Induction in Cutaneous DNA Damage Syndromes
Paper: Type I Interferon Induction in Cutaneous DNA Damage Syndromes. Benjamin Klein, et al. Front Immunol. 2021;12:715723. PMC8351592, F2
Automatic matches of the figure's words to Homo sapiens gene names (unchecked): IRF3, CGAS, TREX1

Caption: Mechanisms of type 1 IFN induction upon DNA damage. Genotoxic agents such as chemotherapeutics, UV-light, or reactive oxygen species (ROS) may lead to formation of ssDNA, which is normally cleared by TREX1. If TREX1 is deficient, the threshold for ssDNA is limited. Changes in DNA-bases such as 8-oxo-dG are resistant to enzymatic degradation via TREX1. Upon massive DNA damage or RAD51 deficiency, the generation of multiple cytosolic ssDNA fragments may lead to activation of cGAS. Cutaneous DNA damage syndromes, such as Bloom syndrome, characterized by chromosomal instability, show increased formation of micronuclei with fragile nuclear envelope. Normally, micronuclei are processed by autophagy. Upon rupture of the nuclear envelope, micronuclei are sensed by cGAS, resulting in production of cGAMP, further activating STING, TBK1, and IRF3. Secreted type 1 IFN binds to IFNAR, acting through the JAK–STAT pathway, leading to a senescent phenotype. Senescent cells, which are more frequent in cutaneous DNA damage syndromes, show nuclear blebs, also called chromatin herniations, which are able to activate the type 1 IFN system through cGAS. MN, micronucleus; NE, nuclear envelope; cGAS, cyclic GMP-AMP synthase; cGAMP, cyclic GMP-AMP; STING, stimulator of interferon genes; TBK1, Tank binding kinase 1; IRF, interferon regulatory factor; TREX1, three prime exonuclease 1; IFNAR, interferon alpha receptor; JAK, januskinase; STAT, signal transducers and activators of transcription; SASP, senescence-associated secretory phenotype; UV, ultraviolet; ROS, reactive oxygen species.
